Organism: Shewanella baltica (strain OS185)

Member: Anhydro-N-acetylmuramic acid kinase, gene anmK (Shew185_1212), UniProt A6WKM4, EC 2.7.1.170
  1,6-anhydro-N-acetyl-beta-muramate + ATP + H2O = N-acetyl-D-muramate 6-phosphate + ADP + H(+) [RHEA:24952]
  Evidence for the pathway: by sequence model

Pathway: 1,6-anhydro-N-acetylmuramate degradation (amino-sugar metabolism) in Shewanella baltica (strain OS185).
